ARHGAP32: pathway-derived functional interactions
Reactome functional interaction network. Organism: Homo sapiens.

- ARHGAP32 acts on [catalysis] RHOD.
- ARHGAP32 is acted on by [expression control] NFKB1, STAT3.
- ARHGAP32 is functionally linked, without direction, to [same complex, shared input] NGF, NTRK1.